MAG signalling
Organism: Homo sapiens
Source: CellChatDB v2

Ligand -> receptor pairs (+ joins subunits):
MAG -> MAG (cell-cell contact; KEGG: hsa04514)

Ligand-side genes: MAG (Myelin-associated glycoprotein)
Receptor genes: MAG (Myelin-associated glycoprotein)